gossypetin
Homo sapiens, Comparative Toxicogenomics Database, MeSH C059922

Gossypetin results in increased expression of mRNA:
- CYP1A1 (PMID 29584932)

Gossypetin results in decreased activity of protein:
- PARP1 (PMID 17884996)

Gossypetin results in increased expression of protein:
- PTEN (PMID 25622137)

Interactions in context:
- gossypetin promotes the reaction [malondialdehyde-low density lipoprotein, human promotes the reaction [ATG5 protein binds to ATG12 protein]] (PMID 25622137)
- 3-methyladenine inhibits the reaction [gossypetin promotes the reaction [malondialdehyde-low density lipoprotein, human promotes the reaction [BECN1 protein binds to PIK3C3 protein]]] (PMID 25622137)
- BECN1 protein results in increased susceptibility to gossypetin (PMID 25622137)
- gossypetin promotes the reaction [malondialdehyde-low density lipoprotein, human promotes the reaction [BECN1 protein binds to PIK3C3 protein]] (PMID 25622137)
- gossypetin promotes the reaction [malondialdehyde-low density lipoprotein, human results in increased expression of BECN1 protein] (PMID 25622137)
- gossypetin inhibits the reaction [malondialdehyde-low density lipoprotein, human results in increased cleavage of CASP3 protein] (PMID 25622137)
- gossypetin promotes the reaction [malondialdehyde-low density lipoprotein, human results in decreased phosphorylation of MTOR protein] (PMID 25622137)
- gossypetin inhibits the reaction [malondialdehyde-low density lipoprotein, human results in increased cleavage of PARP1 protein] (PMID 25622137)
- 3-methyladenine inhibits the reaction [gossypetin promotes the reaction [malondialdehyde-low density lipoprotein, human results in increased expression of PIK3C3 protein]] (PMID 25622137)
- gossypetin promotes the reaction [malondialdehyde-low density lipoprotein, human results in increased expression of PIK3C3 protein] (PMID 25622137)
- Enzyme Inhibitors inhibits the reaction [gossypetin results in increased expression of PTEN protein] (PMID 25622137)
- gossypetin inhibits the reaction [malondialdehyde-low density lipoprotein, human results in increased expression of SQSTM1 protein] (PMID 25622137)

Effects on cell and tissue processes:
- gossypetin inhibits the reaction [malondialdehyde-low density lipoprotein, human results in increased negative regulation of mitotic cell cycle], in Human Umbilical Vein Endothelial Cells, Cells, Cultured (PMID 25622137)
- gossypetin inhibits the reaction [malondialdehyde-low density lipoprotein, human results in increased positive regulation of apoptotic process], in Human Umbilical Vein Endothelial Cells, Cells, Cultured (PMID 25622137)
- 3-methyladenine inhibits the reaction [gossypetin promotes the reaction [malondialdehyde-low density lipoprotein, human results in increased positive regulation of autophagosome assembly]], in Human Umbilical Vein Endothelial Cells, Cells, Cultured (PMID 25622137)
- Chloroquine promotes the reaction [gossypetin promotes the reaction [malondialdehyde-low density lipoprotein, human results in increased positive regulation of autophagosome assembly]], in Human Umbilical Vein Endothelial Cells, Cells, Cultured (PMID 25622137)
- Enzyme Inhibitors inhibits the reaction [gossypetin promotes the reaction [malondialdehyde-low density lipoprotein, human results in increased positive regulation of autophagosome assembly]], in Human Umbilical Vein Endothelial Cells, Cells, Cultured (PMID 25622137)
- gossypetin promotes the reaction [malondialdehyde-low density lipoprotein, human results in increased positive regulation of autophagosome assembly], in Human Umbilical Vein Endothelial Cells, Cells, Cultured (PMID 25622137)
- gossypetin results in increased positive regulation of autophagosome maturation, in Human Umbilical Vein Endothelial Cells, Cells, Cultured (PMID 25622137)
- 3-methyladenine inhibits the reaction [gossypetin results in increased positive regulation of autophagy], in Human Umbilical Vein Endothelial Cells, Cells, Cultured (PMID 25622137)
- gossypetin inhibits the reaction [malondialdehyde-low density lipoprotein, human results in decreased positive regulation of cell population proliferation], in Human Umbilical Vein Endothelial Cells, Cells, Cultured (PMID 25622137)
- Enzyme Inhibitors inhibits the reaction [gossypetin inhibits the reaction [malondialdehyde-low density lipoprotein, human results in increased positive regulation of phosphatidylinositol 3-kinase signaling]], in Human Umbilical Vein Endothelial Cells, Cells, Cultured (PMID 25622137)
- gossypetin inhibits the reaction [malondialdehyde-low density lipoprotein, human results in increased positive regulation of phosphatidylinositol 3-kinase signaling], in Human Umbilical Vein Endothelial Cells, Cells, Cultured (PMID 25622137)
- gossypetin inhibits the reaction [malondialdehyde-low density lipoprotein, human results in increased positive regulation of protein kinase B signaling], in Human Umbilical Vein Endothelial Cells, Cells, Cultured (PMID 25622137)
